8 reactions in ModelSEED biochemistry, ordered through shared intermediates.

1. rxn00418 | ENTF-RXN.c | ATP + L-Serine + H+ <=> PPi + (L-Seryl)adenylate | EC 2.7.7.-
2. rxn42078 | unnamed reaction | (L-Seryl)adenylate + mycosporine glycine => AMP + 3 H+ + shinorine
3. rxn42343 | unnamed reaction | alpha-D-sedoheptulopyranose 7-phosphate => H2O + Phosphate + H+ + (5R)-2,3,5-trihydroxy-5-(hydroxymethyl)cyclohex-2-en-1-one | EC 4.2.3.154
4. rxn44255 | unnamed reaction | (5R)-2,3,5-trihydroxy-5-(hydroxymethyl)cyclohex-2-en-1-one <=> (5S)-2,3,5-trihydroxy-5-(hydroxymethyl)cyclohex-2-en-1-one | dG'0 0.0 +/- 0.0 kcal/mol (eQuilibrator)
5. rxn44246 | unnamed reaction | S-Adenosyl-L-methionine + (5S)-2,3,5-trihydroxy-5-(hydroxymethyl)cyclohex-2-en-1-one <=> S-Adenosyl-homocysteine + H+ + (S)-4-deoxygadusol
6. rxn44439 | unnamed reaction | ATP + Glycine + (S)-4-deoxygadusol => ADP + Phosphate + H+ + mycosporine glycine
7. rxn46765 | unnamed reaction | S-Adenosyl-L-methionine + (5R)-2,3,5-trihydroxy-5-(hydroxymethyl)cyclohex-2-en-1-one <=> S-Adenosyl-homocysteine + H+ + (R)-4-deoxygadusol
8. rxn46989 | unnamed reaction | (R)-4-deoxygadusol <=> (S)-4-deoxygadusol | dG'0 0.0 +/- 0.0 kcal/mol (eQuilibrator)

Name of this MetaCyc pathway: shinorine biosynthesis
Classes: Secondary Metabolite Biosynthesis